MNXR185820: 3,7-dimethylocta-1,6-dien-3-ol,hydrogen-donor:oxygen oxidoreductase (8-hydroxylating)

Reaction: linalool (MNXM1483) + Reduced flavin (MNXM728242) + O2 (MNXM735438) = (6E)-8-hydroxylinalool (MNXM1963) + Flavin (MNXM729101) + H2O (WATER)
Not balanced or not checked.

The same reaction in each source database:
- ModelSEED rxn44604 (3,7-dimethylocta-1,6-dien-3-ol,hydrogen-donor:oxygen oxidoreductase (8-hydroxylating)): O2 + Reduced flavin + Linalools = H2O + H+ + (E)-3,7-Dimethylocta-1,6-diene-3,8-diol + Flavin
